MNXR205780: reaction in the MetaNetX namespace

Reaction: 8 L-alanine + 6 L-leucine + L-histidine + 3 L-asparagine + 3 L-proline + 12 L-lysine + 7 L-aspartate + 4 L-threonine + No description + 5 glycine + 5 L-glutamine + 52 ADP + 4 L-isoleucine + 7 L-serine + 5 L-cysteine + 3 L-methionine + 10 L-glutamate + L-tryptophan + 9 L-phenylalanine + L-tyrosine + 52 phosphate = Reduced thioredoxin + 52 ATP + 52 H2O
Not balanced or not checked.
Compounds:
- L-alanine (MNXM1105732; chebi:57972), C3H7NO2, charge 0, SMILES C[C@H]([NH3+])C(=O)[O-]
- L-leucine (MNXM1106761; chebi:57427), C6H13NO2, charge 0, SMILES CC(C)C[C@H]([NH3+])C(=O)[O-]
- L-histidine (MNXM1107769; chebi:57595), C6H9N3O2, charge 0, SMILES [NH3+][C@@H](CC1=CNC=N1)C(=O)[O-]
- L-asparagine (MNXM1107821; chebi:58048), C4H8N2O3, charge 0, SMILES NC(=O)C[C@H]([NH3+])C(=O)[O-]
- L-proline (MNXM114; chebi:60039), C5H9NO2, charge 0, SMILES O=C([O-])[C@@H]1CCC[NH2+]1
- L-lysine (MNXM1364268; chebi:32551), C6H15N2O2, charge 1, SMILES [NH3+]CCCC[C@H]([NH3+])C(=O)[O-]
- L-aspartate (MNXM1364497; chebi:29991), C4H6NO4, charge -1, SMILES [NH3+][C@@H](CC(=O)[O-])C(=O)[O-]
- L-threonine (MNXM142; chebi:57926), C4H9NO3, charge 0, SMILES C[C@@H](O)[C@H]([NH3+])C(=O)[O-]
- No description (MNXM1581097; vmhM:1val_L)
- glycine (MNXM29; chebi:57305), C2H5NO2, charge 0, SMILES [NH3+]CC(=O)[O-]
- L-glutamine (MNXM37; chebi:58359), C5H10N2O3, charge 0, SMILES NC(=O)CC[C@H]([NH3+])C(=O)[O-]
- ADP (MNXM40333; chebi:456216), C10H12N5O10P2, charge -3, SMILES NC1=NC=NC2=C1N=CN2[C@@H]1O[C@H](COP(=O)([O-])OP(=O)([O-])[O-])[C@@H](O)[C@H]1O
- L-isoleucine (MNXM728337; chebi:58045), C6H13NO2, charge 0, SMILES CC[C@H](C)[C@H]([NH3+])C(=O)[O-]
- L-serine (MNXM737787; chebi:33384), C3H7NO3, charge 0, SMILES [NH3+][C@@H](CO)C(=O)[O-]
- L-cysteine (MNXM738068; chebi:35235), C3H7NO2S, charge 0, SMILES [NH3+][C@@H](CS)C(=O)[O-]
- L-methionine (MNXM738804; chebi:57844), C5H11NO2S, charge 0, SMILES CSCC[C@H]([NH3+])C(=O)[O-]
- L-glutamate (MNXM741173; chebi:29985), C5H8NO4, charge -1, SMILES [NH3+][C@@H](CCC(=O)[O-])C(=O)[O-]
- L-tryptophan (MNXM741553; chebi:57912), C11H12N2O2, charge 0, SMILES [NH3+][C@@H](CC1=CNC2=C1C=CC=C2)C(=O)[O-]
- L-phenylalanine (MNXM741664; chebi:58095), C9H11NO2, charge 0, SMILES [NH3+][C@@H](CC1=CC=CC=C1)C(=O)[O-]
- L-tyrosine (MNXM76; chebi:58315), C9H11NO3, charge 0, SMILES [NH3+][C@@H](CC1=CC=C(O)C=C1)C(=O)[O-]
- phosphate (MNXM9; chebi:43474), HO4P, charge -2, SMILES [H]OP(=O)([O-])[O-]
- Reduced thioredoxin (MNXM1564115; vmhM:trdrd), C10H14N4O4S2*4, charge 0, SMILES [*]N[C@@H](CS)C(=O)N[C@@H]([*])C(=O)N[C@@H]([*])C(=O)N[C@@H](CS)C([*])=O
- ATP (MNXM3; chebi:30616), C10H12N5O13P3, charge -4, SMILES NC1=NC=NC2=C1N=CN2[C@@H]1O[C@H](COP(=O)([O-])OP(=O)([O-])OP(=O)([O-])[O-])[C@@H](O)[C@H]1O
- H2O (WATER; mnx:WATER), H2O, charge 0, SMILES [H]O[H]

The same reaction in each source database:
- VMH HMR_9817: 52 Water + 52 ATP + Reduced thioredoxin => 52 ADP + 52 hydrogenphosphate + 10 L-glutamate + 7 L-aspartate + 8 L-alanine + 3 L-asparagine + 5 L-cysteine + 5 L-glutamine + 5 Glycine + 7 L-serine + 4 L-threonine + 12 L-lysine + 3 L-methionine + L-histidine + L-tyrosine + 4 L-isoleucine + 6 L-leucine + L-tryptophan + 9 L-phenylalanine + 3 L-proline + 1val_L
